MNXR99120: Fatty acyl CoA peroxisomal transport via ABC system

Reaction: Octadecynoyl CoA n C182CoA (MNXM1768) [side 1] + H(+) (MNXM1) [side 1] + ADP (MNXM40333) [side 1] + phosphate (MNXM9) [side 1] = Octadecynoyl CoA n C182CoA (MNXM1768) [side 2] + ATP (MNXM3) [side 1] + H2O (WATER) [side 1]
Mass and charge balanced. Transport between compartments.

The same reaction in each source database:
- BiGG FA182COAabcp (Fatty acyl CoA peroxisomal transport via ABC system): ADP C10H12N5O10P2 [peroxisome] + H+ [peroxisome] + Octadecynoyl CoA  n C182CoA  C39H62N7O17P3S [peroxisome] + Phosphate [peroxisome] = ATP C10H12N5O13P3 [peroxisome] + H2O H2O [peroxisome] + Octadecynoyl CoA  n C182CoA  C39H62N7O17P3S [cytosol]
